CellML model, repository CardiacModelling/action-potential-experimental-design: A novel computational model of the human ventricular action potential and Ca transient

Publication: PMID 19835882

This CellML model is part of a CellML 1.1 model, this segment contains all the model equations describing cellular species. It is imported by smaller CellML models which describe different voltage protocols, and does not run as a standalone model. The units are consistent throughout.
ABSTRACT: We have developed a detailed mathematical model for Ca handling and ionic currents in the human ventricular myocyte. Our aims were to: (1) simulate basic excitation-contraction coupling phenomena; (2) use realistic repolarizing K current densities; (3) reach steady-state. The model relies on the framework of the rabbit myocyte model previously developed by our group, with subsarcolemmal and junctional compartments where ion channels sense higher [Ca] vs. bulk cytosol. Ion channels and transporters have been modeled on the basis of the most recent experimental data from human ventricular myocytes. Rapidly and slowly inactivating components of I(to) have been formulated to differentiate between endocardial and epicardial myocytes. Transmural gradients of Ca handling proteins and Na pump were also simulated. The model has been validated against a wide set of experimental data including action potential duration (APD) adaptation and restitution, frequency-dependent increase in Ca transient peak and [Na](i). Interestingly, Na accumulation at fast heart rate is a major determinant of APD shortening, via outward shifts in Na pump and Na-Ca exchange currents. We investigated the effects of blocking K currents on APD and repolarization reserve: I(Ks) block does not affect the former and slightly reduces the latter; I(K1) blockade modestly increases APD and more strongly reduces repolarization reserve; I(Kr) blockers significantly prolong APD, an effect exacerbated as pacing frequency is decreased, in good agreement with experimental results in human myocytes. We conclude that this model provides a useful framework to explore excitation-contraction coupling mechanisms and repolarization abnormalities at the single myocyte level.
The original paper reference is cited below:
A novel computational model of the human ventricular action potential and Ca transient, Eleonora Grandi, Francesco S. Pasqualini, Donald M. Bers, 2010, Journal of Molecular and Cellular Cardiology, volume 48, 112-121. PubMed ID: 19835882

Component parameters
  epi = 1
  R = 8314
  Frdy = 96485
  Temp = 310
  FoRT = Frdy / (R * Temp)
  Cmem = 1.381e-10
  Qpow = (Temp - 310) / 10
  cellLength = 100
  cellRadius = 10.25
  junctionLength = 0.16
  junctionRadius = 0.015
  distSLcyto = 0.45
  distJuncSL = 0.5
  DcaJuncSL = 1.64e-06
  DcaSLcyto = 1.22e-06
  DnaJuncSL = 1.09e-05
  DnaSLcyto = 1.79e-05
  Vcell = pi * cellRadius^2 * cellLength * 1e-15
  Vmyo = 0.65 * Vcell
  Vsr = 0.035 * Vcell
  Vsl = 0.02 * Vcell
  Vjunc = 0.0539 * 0.01 * Vcell
  SAjunc = 20150 * pi * 2 * junctionLength * junctionRadius
  SAsl = pi * 2 * cellRadius * cellLength
  J_ca_juncsl = 8.2413e-13
  J_ca_slmyo = 3.2743e-12
  J_na_juncsl = 1.8313e-14
  J_na_slmyo = 1.6386e-12
  Fjunc = 0.11
  Fsl = 1 - Fjunc
  Fjunc_CaL = 0.9
  Fsl_CaL = 1 - Fjunc_CaL
  Cli = 15
  Clo = 150
  Ko = 5.4
  Nao = 140
  Cao = 1.8
  Mgi = 1
  ena_junc = 1 / FoRT * ln(Nao / Na_j)
  ena_sl = 1 / FoRT * ln(Nao / Na_sl)
  ek = 1 / FoRT * ln(Ko / K_i)
  eca_junc = 1 / FoRT / 2 * ln(Cao / Ca_j)
  eca_sl = 1 / FoRT / 2 * ln(Cao / Ca_sl)
  ecl = 1 / FoRT * ln(Cli / Clo)
  GNa = 23
  GNaB = 0.000597
  IbarNaK = 1 * 1.8
  KmNaip = 11
  KmKo = 1.5
  Q10NaK = 1.63
  Q10KmNai = 1.39
  pNaK = 0.01833
  gkp = 2 * 0.001
  GClCa = 0.5 * 0.109625
  GClB = 1 * 0.009
  KdClCa = 0.1
  pNa = 0.5 * 1.5e-08
  pCa = 0.5 * 0.00054
  pK = 0.5 * 2.7e-07
  Q10CaL = 1.8
  IbarNCX = 1 * 4.5
  KmCai = 0.00359
  KmCao = 1.3
  KmNai = 12.29
  KmNao = 87.5
  ksat = 0.32
  nu = 0.27
  Kdact = 0.00015
  Q10NCX = 1.57
  IbarSLCaP = 0.0673
  KmPCa = 0.0005
  GCaB = 0.0005513
  Q10SLCaP = 2.35
  Q10SRCaP = 2.6
  Vmax_SRCaP = 0.0053114
  Kmf = 0.000246
  Kmr = 1.7
  hillSRCaP = 1.787
  ks = 25
  koCa = 10
  kom = 0.06
  kiCa = 0.5
  kim = 0.005
  ec50SR = 0.45
  Bmax_Naj = 7.561
  Bmax_Nasl = 1.65
  koff_na = 0.001
  kon_na = 0.0001
  Bmax_TnClow = 0.07
  koff_tncl = 0.0196
  kon_tncl = 32.7
  Bmax_TnChigh = 0.14
  koff_tnchca = 3.2e-05
  kon_tnchca = 2.37
  koff_tnchmg = 0.00333
  kon_tnchmg = 0.003
  Bmax_CaM = 0.024
  koff_cam = 0.238
  kon_cam = 34
  Bmax_myosin = 0.14
  koff_myoca = 0.00046
  kon_myoca = 13.8
  koff_myomg = 5.7e-05
  kon_myomg = 0.0157
  Bmax_SR = 19 * 0.0009
  koff_sr = 0.06
  kon_sr = 100
  Bmax_SLlowsl = 0.0374 * Vmyo / Vsl
  Bmax_SLlowj = 0.0046 * Vmyo / Vjunc * 0.1
  koff_sll = 1.3
  kon_sll = 100
  Bmax_SLhighsl = 0.0134 * Vmyo / Vsl
  Bmax_SLhighj = 0.00165 * Vmyo / Vjunc * 0.1
  koff_slh = 0.03
  kon_slh = 100
  Bmax_Csqn = 0.14 * Vmyo / Vsr
  koff_csqn = 65
  kon_csqn = 100
Component I_Na
  values: m = 0.00140563, h = 0.9867, j = 0.991562
  mss = 1 / (1 + exp((-(56.86 + V_m)) / 9.03))^2
  taum = 0.1292 * exp(-((V_m + 45.79) / 15.54)^2) + 0.06487 * exp(-((V_m - 4.823) / 51.12)^2)
  ah = {0 if V_m >= -40; otherwise 0.057 * exp((-(V_m + 80)) / 6.8)}
  bh = {0.77 / (0.13 * (1 + exp((-(V_m + 10.66)) / 11.1))) if V_m >= -40; otherwise 2.7 * exp(0.079 * V_m) + 310000 * exp(0.3485 * V_m)}
  tauh = 1 / (ah + bh)
  hss = 1 / (1 + exp((V_m + 71.55) / 7.43))^2
  aj = {0 if V_m >= -40; otherwise ((-25428) * exp(0.2444 * V_m) - 6.948e-06 * exp((-0.04391) * V_m)) * (V_m + 37.78) / (1 + exp(0.311 * (V_m + 79.23)))}
  bj = {0.6 * exp(0.057 * V_m) / (1 + exp((-0.1) * (V_m + 32))) if V_m >= -40; otherwise 0.02424 * exp((-0.01052) * V_m) / (1 + exp((-0.1378) * (V_m + 40.14)))}
  tauj = 1 / (aj + bj)
  jss = 1 / (1 + exp((V_m + 71.55) / 7.43))^2
  d(m)/dtime = (mss - m) / taum
  d(h)/dtime = (hss - h) / tauh
  d(j)/dtime = (jss - j) / tauj
  I_Na_junc = Fjunc * GNa * m^3 * h * j * (V_m - ena_junc)
  I_Na_sl = Fsl * GNa * m^3 * h * j * (V_m - ena_sl)
  I_Na = I_Na_junc + I_Na_sl
Component I_NaBK
  I_nabk_junc = Fjunc * GNaB * (V_m - ena_junc)
  I_nabk_sl = Fsl * GNaB * (V_m - ena_sl)
  I_nabk = I_nabk_junc + I_nabk_sl
Component I_NaK
  sigma = (exp(Nao / 67.3) - 1) / 7
  fnak = 1 / (1 + 0.1245 * exp((-0.1) * V_m * FoRT) + 0.0365 * sigma * exp((-V_m) * FoRT))
  I_nak_junc = Fjunc * IbarNaK * fnak * Ko / (1 + (KmNaip / Na_j)^4) / (Ko + KmKo)
  I_nak_sl = Fsl * IbarNaK * fnak * Ko / (1 + (KmNaip / Na_sl)^4) / (Ko + KmKo)
  I_nak = I_nak_junc + I_nak_sl
Component I_Kr
  values: x_kr = 0.00864139
  gkr = 0.035 * sqrt(Ko / 5.4)
  xrss = 1 / (1 + exp((-(V_m + 10)) / 5))
  tauxr = 550 / (1 + exp((-22 - V_m) / 9)) * 6 / (1 + exp((V_m - (-11)) / 9)) + 230 / (1 + exp((V_m - (-40)) / 20))
  d(x_kr)/dtime = (xrss - x_kr) / tauxr
  rkr = 1 / (1 + exp((V_m + 74) / 24))
  I_kr = gkr * x_kr * rkr * (V_m - ek)
Component I_Kp
  kp_kp = 1 / (1 + exp(7.488 - V_m / 5.98))
  I_kp_junc = Fjunc * gkp * kp_kp * (V_m - ek)
  I_kp_sl = Fsl * gkp * kp_kp * (V_m - ek)
  I_kp = I_kp_junc + I_kp_sl
Component I_Ks
  values: x_ks = 0.00541203
  eks = 1 / FoRT * ln((Ko + pNaK * Nao) / (K_i + pNaK * Na_i))
  gks_junc = 0.0035
  gks_sl = 0.0035
  xsss = 1 / (1 + exp((-(V_m + 3.8)) / 14.25))
  tauxs = 990.1 / (1 + exp((-(V_m + 2.436)) / 14.12))
  d(x_ks)/dtime = (xsss - x_ks) / tauxs
  I_ks_junc = Fjunc * gks_junc * x_ks^2 * (V_m - eks)
  I_ks_sl = Fsl * gks_sl * x_ks^2 * (V_m - eks)
  I_ks = I_ks_junc + I_ks_sl
Component I_to
  values: x_to_s = 0.00405157, y_to_s = 0.994551, x_to_f = 0.00405157, y_to_f = 0.994551
  GtoSlow = {1 * 0.13 * 0.12 if epi = 1; otherwise 0.13 * 0.3 * 0.964}
  GtoFast = {1 * 0.13 * 0.88 if epi = 0; otherwise 0.13 * 0.3 * 0.036}
  xtoss = 1 / (1 + exp((-(V_m - 19)) / 13))
  ytoss = 1 / (1 + exp((V_m + 19.5) / 5))
  tauxtos = 9 / (1 + exp((V_m + 3) / 15)) + 0.5
  tauytos = 800 / (1 + exp((V_m + 60) / 10)) + 30
  d(x_to_s)/dtime = (xtoss - x_to_s) / tauxtos
  d(y_to_s)/dtime = (ytoss - y_to_s) / tauytos
  I_tos = GtoSlow * x_to_s * y_to_s * (V_m - ek)
  tauxtof = 8.5 * exp(-((V_m + 45) / 50)^2) + 0.5
  tauytof = 85 * exp((-(V_m + 40)^2) / 220) + 7
  d(x_to_f)/dtime = (xtoss - x_to_f) / tauxtof
  d(y_to_f)/dtime = (ytoss - y_to_f) / tauytof
  I_tof = GtoFast * x_to_f * y_to_f * (V_m - ek)
  I_to = I_tos + I_tof
Component I_Ki
  aki = 1.02 / (1 + exp(0.2385 * (V_m - ek - 59.215)))
  bki = (0.49124 * exp(0.08032 * (V_m + 5.476 - ek)) + exp(0.06175 * (V_m - ek - 594.31))) / (1 + exp((-0.5143) * (V_m - ek + 4.753)))
  kiss = aki / (aki + bki)
  I_ki = 1 * 0.35 * sqrt(Ko / 5.4) * kiss * (V_m - ek)
Component I_ClCa
  I_ClCa_junc = Fjunc * GClCa / (1 + KdClCa / Ca_j) * (V_m - ecl)
  I_ClCa_sl = Fsl * GClCa / (1 + KdClCa / Ca_sl) * (V_m - ecl)
  I_ClCa = I_ClCa_junc + I_ClCa_sl
  I_Clbk = GClB * (V_m - ecl)
Component I_Ca
  values: d = 7.17566e-06, f = 1.00068, f_Ca_Bj = 0.0242199, f_Ca_Bsl = 0.0145261
  fss = 1 / (1 + exp((V_m + 35) / 9)) + 0.6 / (1 + exp((50 - V_m) / 20))
  dss = 1 / (1 + exp((-(V_m + 5)) / 6))
  taud = 1 * dss * (1 - exp((-(V_m + 5)) / 6)) / (0.035 * (V_m + 5))
  tauf = 1 / (0.0197 * exp(-(0.0337 * (V_m + 14.5))^2) + 0.02)
  d(d)/dtime = (dss - d) / taud
  d(f)/dtime = (fss - f) / tauf
  d(f_Ca_Bj)/dtime = 1.7 * Ca_j / 1 * (1 - f_Ca_Bj) - 0.0119 * f_Ca_Bj
  d(f_Ca_Bsl)/dtime = 1.7 * Ca_sl / 1 * (1 - f_Ca_Bsl) - 0.0119 * f_Ca_Bsl
  fcaCaMSL = 0
  fcaCaj = 0
  ibarca_j = pCa * 4 * V_m * Frdy * FoRT * (0.341 * Ca_j * exp(2 * V_m * FoRT) - 0.341 * Cao) / (exp(2 * V_m * FoRT) - 1)
  ibarca_sl = pCa * 4 * V_m * Frdy * FoRT * (0.341 * Ca_sl * exp(2 * V_m * FoRT) - 0.341 * Cao) / (exp(2 * V_m * FoRT) - 1)
  ibark = pK * V_m * Frdy * FoRT * (0.75 * K_i * exp(V_m * FoRT) - 0.75 * Ko) / (exp(V_m * FoRT) - 1)
  ibarna_j = pNa * V_m * Frdy * FoRT * (0.75 * Na_j * exp(V_m * FoRT) - 0.75 * Nao) / (exp(V_m * FoRT) - 1)
  ibarna_sl = pNa * V_m * Frdy * FoRT * (0.75 * Na_sl * exp(V_m * FoRT) - 0.75 * Nao) / (exp(V_m * FoRT) - 1)
  I_Ca_junc = Fjunc_CaL * ibarca_j * d * f * (1 - f_Ca_Bj + fcaCaj) * Q10CaL^Qpow * 0.45 * 1
  I_Ca_sl = Fsl_CaL * ibarca_sl * d * f * (1 - f_Ca_Bsl + fcaCaMSL) * Q10CaL^Qpow * 0.45 * 1
  I_Ca = I_Ca_junc + I_Ca_sl
  I_CaK = ibark * d * f * (Fjunc_CaL * (fcaCaj + 1 - f_Ca_Bj) + Fsl_CaL * (fcaCaMSL + 1 - f_Ca_Bsl)) * Q10CaL^Qpow * 0.45 * 1
  I_CaNa_junc = Fjunc_CaL * ibarna_j * d * f * (1 - f_Ca_Bj + fcaCaj) * Q10CaL^Qpow * 0.45 * 1
  I_CaNa_sl = Fsl_CaL * ibarna_sl * d * f * (1 - f_Ca_Bsl + fcaCaMSL) * Q10CaL^Qpow * 0.45 * 1
  I_CaNa = I_CaNa_junc + I_CaNa_sl
  I_Catot = I_Ca + I_CaK + I_CaNa
Component I_NCX
  Ka_junc = 1 / (1 + (Kdact / Ca_j)^2)
  Ka_sl = 1 / (1 + (Kdact / Ca_sl)^2)
  s1_junc = exp(nu * V_m * FoRT) * Na_j^3 * Cao
  s1_sl = exp(nu * V_m * FoRT) * Na_sl^3 * Cao
  s2_junc = exp((nu - 1) * V_m * FoRT) * Nao^3 * Ca_j
  s3_junc = KmCai * Nao^3 * (1 + (Na_j / KmNai)^3) + KmNao^3 * Ca_j * (1 + Ca_j / KmCai) + KmCao * Na_j^3 + Na_j^3 * Cao + Nao^3 * Ca_j
  s2_sl = exp((nu - 1) * V_m * FoRT) * Nao^3 * Ca_sl
  s3_sl = KmCai * Nao^3 * (1 + (Na_sl / KmNai)^3) + KmNao^3 * Ca_sl * (1 + Ca_sl / KmCai) + KmCao * Na_sl^3 + Na_sl^3 * Cao + Nao^3 * Ca_sl
  I_ncx_junc = Fjunc * IbarNCX * Q10NCX^Qpow * Ka_junc * (s1_junc - s2_junc) / s3_junc / (1 + ksat * exp((nu - 1) * V_m * FoRT))
  I_ncx_sl = Fsl * IbarNCX * Q10NCX^Qpow * Ka_sl * (s1_sl - s2_sl) / s3_sl / (1 + ksat * exp((nu - 1) * V_m * FoRT))
  I_ncx = I_ncx_junc + I_ncx_sl
Component I_PCa
  I_pca_junc = Fjunc * Q10SLCaP^Qpow * IbarSLCaP * Ca_j^1.6 / (KmPCa^1.6 + Ca_j^1.6)
  I_pca_sl = Fsl * Q10SLCaP^Qpow * IbarSLCaP * Ca_sl^1.6 / (KmPCa^1.6 + Ca_sl^1.6)
  I_pca = I_pca_junc + I_pca_sl
Component I_CaBK
  I_cabk_junc = Fjunc * GCaB * (V_m - eca_junc)
  I_cabk_sl = Fsl * GCaB * (V_m - eca_sl)
  I_cabk = I_cabk_junc + I_cabk_sl
Component SR_Fluxes
  values: Ry_Rr = 0.888433 mM, Ry_Ro = 8.15663e-07 mM, Ry_Ri = 1.02427e-07 mM
  MaxSR = 15
  MinSR = 1
  kCaSR = MaxSR - (MaxSR - MinSR) / (1 + (ec50SR / Ca_sr)^2.5)
  koSRCa = koCa / kCaSR
  kiSRCa = kiCa * kCaSR
  RI = 1 - Ry_Rr - Ry_Ro - Ry_Ri
  d(Ry_Rr)/dtime = kim * RI - kiSRCa * Ca_j * Ry_Rr - (koSRCa * Ca_j^2 * Ry_Rr - kom * Ry_Ro)
  d(Ry_Ro)/dtime = koSRCa * Ca_j^2 * Ry_Rr - kom * Ry_Ro - (kiSRCa * Ca_j * Ry_Ro - kim * Ry_Ri)
  d(Ry_Ri)/dtime = kiSRCa * Ca_j * Ry_Ro - kim * Ry_Ri - (kom * Ry_Ri - koSRCa * Ca_j^2 * RI)
  J_SRCarel = ks * Ry_Ro / 1 * (Ca_sr - Ca_j)
  J_serca = Q10SRCaP^Qpow * Vmax_SRCaP * ((Ca_i / Kmf)^hillSRCaP - (Ca_sr / Kmr)^hillSRCaP) / (1 + (Ca_i / Kmf)^hillSRCaP + (Ca_sr / Kmr)^hillSRCaP)
  J_SRleak = 5.348e-06 * (Ca_sr - Ca_j)
Component Na_Buffers
  values: Na_Bj = 3.53989 mM, Na_Bsl = 0.772085 mM
  d(Na_Bj)/dtime = dNa_Bj_dt
  dNa_Bj_dt = kon_na * Na_j * (Bmax_Naj - Na_Bj) - koff_na * Na_Bj
  d(Na_Bsl)/dtime = dNa_Bsl_dt
  dNa_Bsl_dt = kon_na * Na_sl * (Bmax_Nasl - Na_Bsl) - koff_na * Na_Bsl
Component Cytosolic_Ca_Buffers
  values: Tn_CL = 0.00877319 mM, Tn_CHc = 0.107828 mM, Tn_CHm = 0.01524 mM, CaM = 0.000291192 mM, Myo_c = 0.00129875 mM, Myo_m = 0.138198 mM, SRB = 0.00214316 mM
  d(Tn_CL)/dtime = kon_tncl * Ca_i * (Bmax_TnClow - Tn_CL) - koff_tncl * Tn_CL
  d(Tn_CHc)/dtime = kon_tnchca * Ca_i * (Bmax_TnChigh - Tn_CHc - Tn_CHm) - koff_tnchca * Tn_CHc
  d(Tn_CHm)/dtime = kon_tnchmg * Mgi * (Bmax_TnChigh - Tn_CHc - Tn_CHm) - koff_tnchmg * Tn_CHm
  d(CaM)/dtime = kon_cam * Ca_i * (Bmax_CaM - CaM) - koff_cam * CaM
  d(Myo_c)/dtime = kon_myoca * Ca_i * (Bmax_myosin - Myo_c - Myo_m) - koff_myoca * Myo_c
  d(Myo_m)/dtime = kon_myomg * Mgi * (Bmax_myosin - Myo_c - Myo_m) - koff_myomg * Myo_m
  d(SRB)/dtime = kon_sr * Ca_i * (Bmax_SR - SRB) - koff_sr * SRB
  J_CaB_cytosol = kon_tncl * Ca_i * (Bmax_TnClow - Tn_CL) - koff_tncl * Tn_CL + kon_tnchca * Ca_i * (Bmax_TnChigh - Tn_CHc - Tn_CHm) - koff_tnchca * Tn_CHc + kon_tnchmg * Mgi * (Bmax_TnChigh - Tn_CHc - Tn_CHm) - koff_tnchmg * Tn_CHm + kon_cam * Ca_i * (Bmax_CaM - CaM) - koff_cam * CaM + kon_myoca * Ca_i * (Bmax_myosin - Myo_c - Myo_m) - koff_myoca * Myo_c + kon_myomg * Mgi * (Bmax_myosin - Myo_c - Myo_m) - koff_myomg * Myo_m + kon_sr * Ca_i * (Bmax_SR - SRB) - koff_sr * SRB
Component Junctional_and_SL_Ca_Buffers
  values: SLL_j = 0.00956636 mM, SLL_sl = 0.111036 mM, SLH_j = 0.00734789 mM, SLH_sl = 0.0729738 mM
  d(SLL_j)/dtime = kon_sll * Ca_j * (Bmax_SLlowj - SLL_j) - koff_sll * SLL_j
  d(SLL_sl)/dtime = kon_sll * Ca_sl * (Bmax_SLlowsl - SLL_sl) - koff_sll * SLL_sl
  d(SLH_j)/dtime = kon_slh * Ca_j * (Bmax_SLhighj - SLH_j) - koff_slh * SLH_j
  d(SLH_sl)/dtime = kon_slh * Ca_sl * (Bmax_SLhighsl - SLH_sl) - koff_slh * SLH_sl
  J_CaB_junction = kon_sll * Ca_j * (Bmax_SLlowj - SLL_j) - koff_sll * SLL_j + kon_slh * Ca_j * (Bmax_SLhighj - SLH_j) - koff_slh * SLH_j
  J_CaB_sl = kon_sll * Ca_sl * (Bmax_SLlowsl - SLL_sl) - koff_sll * SLL_sl + kon_slh * Ca_sl * (Bmax_SLhighsl - SLH_sl) - koff_slh * SLH_sl
Component SR_Ca_Concentrations
  values: Csqn_b = 1.24299 mM, Ca_sr = 0.01 mM
  d(Csqn_b)/dtime = kon_csqn * Ca_sr * (Bmax_Csqn - Csqn_b) - koff_csqn * Csqn_b
  d(Ca_sr)/dtime = J_serca - (J_SRleak * Vmyo / Vsr + J_SRCarel) - (kon_csqn * Ca_sr * (Bmax_Csqn - Csqn_b) - koff_csqn * Csqn_b)
Component Na_Concentrations
  values: Na_j = 9.06 mM, Na_sl = 9.06 mM, Na_i = 9.06 mM
  I_Na_tot_junc = I_Na_junc + I_nabk_junc + 3 * I_ncx_junc + 3 * I_nak_junc + I_CaNa_junc
  I_Na_tot_sl = I_Na_sl + I_nabk_sl + 3 * I_ncx_sl + 3 * I_nak_sl + I_CaNa_sl
  I_Na_tot_sl2 = 3 * I_ncx_sl + 3 * I_nak_sl + I_CaNa_sl
  I_Na_tot_junc2 = 3 * I_ncx_junc + 3 * I_nak_junc + I_CaNa_junc
  d(Na_j)/dtime = (-I_Na_tot_junc) * Cmem / (Vjunc * Frdy) + J_na_juncsl / Vjunc * (Na_sl - Na_j) - dNa_Bj_dt
  d(Na_sl)/dtime = (-I_Na_tot_sl) * Cmem / (Vsl * Frdy) + J_na_juncsl / Vsl * (Na_j - Na_sl) + J_na_slmyo / Vsl * (Na_i - Na_sl) - dNa_Bsl_dt
  d(Na_i)/dtime = J_na_slmyo / Vmyo * (Na_sl - Na_i)
Component K_Concentration
  values: K_i = 120 mM
  I_K_tot = I_to + I_kr + I_ks + I_ki - 2 * I_nak + I_CaK + I_kp
  d(K_i)/dtime = 0
Component Ca_Concentrations
  values: Ca_j = 0.000173748 mM, Ca_sl = 0.000103181 mM, Ca_i = 8.5974e-05 mM
  I_Ca_tot_junc = I_Ca_junc + I_cabk_junc + I_pca_junc - 2 * I_ncx_junc
  I_Ca_tot_sl = I_Ca_sl + I_cabk_sl + I_pca_sl - 2 * I_ncx_sl
  d(Ca_j)/dtime = (-I_Ca_tot_junc) * Cmem / (Vjunc * 2 * Frdy) + J_ca_juncsl / Vjunc * (Ca_sl - Ca_j) - J_CaB_junction + J_SRCarel * Vsr / Vjunc + J_SRleak * Vmyo / Vjunc
  d(Ca_sl)/dtime = (-I_Ca_tot_sl) * Cmem / (Vsl * 2 * Frdy) + J_ca_juncsl / Vsl * (Ca_j - Ca_sl) + J_ca_slmyo / Vsl * (Ca_i - Ca_sl) - J_CaB_sl
  d(Ca_i)/dtime = (-J_serca) * Vsr / Vmyo - J_CaB_cytosol + J_ca_slmyo / Vmyo * (Ca_sl - Ca_i)
Component membrane_potential
  values: V_m = -80.9763 mV
  I_Na_tot = I_Na_tot_junc + I_Na_tot_sl
  I_Cl_tot = I_ClCa + I_Clbk
  I_Ca_tot = I_Ca_tot_junc + I_Ca_tot_sl
  I_tot = I_Na_tot + I_Cl_tot + I_Ca_tot + I_K_tot
  d(V_m)/dtime = -(I_tot - I_app)